Relations of Homo sapiens TPP1 in Comparative Toxicogenomics Database, through Pathway Commons
Gene-to-gene relations here were derived automatically, often by joining two papers through a shared chemical. They need not mean that one gene acts on the other.

TPP1 has its expression controlled by FGF2 [PMID 37664457]; INS [PMID 28628672]; NOG [PMID 27188386]; PPARA [PMID 19710929].
TPP1 is affected by (-)-epigallocatechin 3-gallate [PMID 22079256]; 3-isobutyl-1-methyl-7H-xanthine [PMID 28628672]; 4,4'-sulfonyldiphenol [PMID 28628672, 34186270]; 5-aza-2'-deoxycytidine [PMID 23300844]; 5-fluorouracil [PMID 16584549]; Arsenic [PMID 32525701]; Arsenic Trioxide [PMID 20458559]; Bisphenol B [PMID 34186270]; Selenium [PMID 19244175]; T-2 toxin [PMID 31863870]; Vitamin E [PMID 19244175]; Yessotoxin [PMID 30679557]; all-trans-retinoic acid [PMID 33167477]; aristolochic acid A [PMID 33212167]; benzene [PMID 20036648]; benzo[a]pyrene [PMID 27901495]; bilirubin IXalpha [PMID 20196124]; bisphenol A [PMID 25181051, 26063408, 28159858, 29275510, 31601247, 34186270 and 3 more]; bisphenol F [PMID 28628672, 31601247, 34186270]; butanal [PMID 26079696]; cadmium atom [PMID 35301059]; carbamazepine [PMID 25979313]; cisplatin [PMID 23300844]; cobalt dichloride [PMID 19376846]; dexamethasone [PMID 28628672].
TPP1 is affected by dicrotophos [PMID 28302478]; dorsomorphin [PMID 27188386]; ethyl methanesulfonate [PMID 23649840]; formaldehyde [PMID 23649840]; fulvestrant [PMID 31601247]; hydrogen peroxide [PMID 12419474]; indometacin [PMID 28628672]; ivermectin [PMID 32959892]; lead(0) [PMID 19921347, 28903495]; methyl methanesulfonate [PMID 23649840]; methylarsonous acid [PMID 23487506]; nickel atom [PMID 24768652]; ozone [PMID 35430440]; p-chloromercuribenzoic acid [PMID 27188386]; paracetamol [PMID 25704631]; phenylmercury acetate [PMID 26272509, 27188386]; pirinixic acid [PMID 19710929]; potassium chromate [PMID 22079256]; quercetin [PMID 21632981]; silicon dioxide [PMID 25351596, 25895662]; sodium arsenite [PMID 20816728]; sunitinib [PMID 31533062]; tert-butyl hydroperoxide [PMID 12419474, 15336504]; thimerosal [PMID 27188386]; torkinib [PMID 30679557].
TPP1 is affected by valproic acid [PMID 19101580, 23179753, 25192806, 25979313, 27188386, 28001369 and 1 more].